2-(4-chlorophenyl)-5-(4-methoxybenzylidene)-5H-thiazol-4-one
organism not stated, Comparative Toxicogenomics Database, MeSH C558746

2-(4-chlorophenyl)-5-(4-methoxybenzylidene)-5H-thiazol-4-one results in decreased activity of protein:
- ALOX5 (PMID 21341744)
